Regulon: NrdR regulon
Species: Granulibacter bethesdensis CGDNIH1
Database: RegPrecise 3
Biological process: Deoxyribonucleotide biosynthesis
Effector: Deoxyribonucleotides
Regulator family: NrdR
Regulator locus tag: GbCGDNIH1_1007
Regulog: NrdR - Rhodospirillales
Regulator type: Transcription factor
Regulation mode: repressor
Size: 3 genes in 2 operons
Method: comparative genomics reconstruction; positions are relative to the first gene's start codon

Regulated operons:
Operon nrdA-nrdB
  Sites: ACCCTATATGGTGTGT at -154 (score 4.5); CCAATATATGTGGGGT at -123 (score 4.2)
  nrdA (GbCGDNIH1_0887): Ribonucleotide reductase of class Ia (aerobic), alpha subunit (EC 1.17.4.1)
  nrdB (GbCGDNIH1_0888): Ribonucleotide reductase of class Ia (aerobic), beta subunit (EC 1.17.4.1)
Operon nrdJ
  Site: CCACAGGATTTTGTGT at -159 (score 4.7)
  nrdJ (GbCGDNIH1_1737): Ribonucleotide reductase of class II (coenzyme B12-dependent) (EC 1.17.4.1)
